Double-positive thymocytes
Organism: Homo sapiens
Source: CellTypist, cell type

Members (11):
1. AQP3, ARPP21, CD1A, CD1B, CD52, CD8A, CD8B, ELOVL4, RAG2, SH3TC1, SMPD3